Ergosterol biosynthesis in Yarrowia lipolytica (strain CLIB 122 / E 150) (Yeast) (Candida lipolytica)

Class: Steroid metabolism

Sub-pathway: ergosterol from zymosterol
Step 1 of 5: Sterol 24-C-methyltransferase, gene ERG6 (YALI0F08701g), UniProt Q6C2D9, EC 2.1.1.41
  zymosterol + S-adenosyl-L-methionine = fecosterol + S-adenosyl-L-homocysteine + H(+) [RHEA:21128]
  Function: Catalyzes the methyl transfer from S-adenosyl-methionine to the C-24 of zymosterol to form fecosterol.
